AXL receptor tyrosine kinase (gene AXL, UniProt P30530, HMDBP09451, locus 19q13.1)

Organism: Homo sapiens
Type: enzyme
EC: 2.7.10.1
Specific function: ATP + a [protein]-L-tyrosine = ADP + a [protein]-L-tyrosine phosphate
Domains: Pkinase_Tyr (PF07714), I-set (PF07679), fn3 (PF00041), ig (PF00047)

Associated metabolites
Adenosine triphosphate; ADP

Gene Ontology
Function: nucleotide binding; protein-tyrosine kinase activity; protein kinase activity; purine nucleotide binding; binding; catalytic activity; transferase activity; kinase activity; transferase activity, transferring phosphorus-containing groups; atp binding; adenyl nucleotide binding
Process: protein amino acid phosphorylation; macromolecule metabolism; metabolism; physiological process; protein modification; biopolymer modification; biopolymer metabolism

References
PMID 12477932